Alkaloid biosynthesis in Penicillium expansum (Blue mold rot fungus)

Class: Alkaloid biosynthesis

Member: Aurantioclavine synthase cnsA, gene cnsA, UniProt A0A0A2KMZ4, EC 1.-.-.-
  Cofactors: FAD
  Function: FAD-linked oxidoreductase; part of the gene cluster that mediates the biosynthesis of communesins, a prominent class of indole alkaloids with great potential as pharmaceuticals (PubMed:25571861). Communesins are biosynthesized by the coupling of tryptamine and aurantioclavine, two building blocks derived from L-tryptophan (PubMed:25571861). The L-tryptophan decarboxylase cnsB converts L-tryptophan to tryptamine, whereas the tryptophan dimethylallyltransferase cnsF converts L-tryptophan to 4-dimethylallyl tryptophan which is further transformed to aurantioclavine by the aurantioclavine synthase cnsA, probably aided by the catalase cnsD (PubMed:25571861). The cytochrome P450 monooxygenase cnsC catalyzes the heterodimeric coupling between the two different indole moieties, tryptamine and aurantioclavine, to construct vicinal quaternary stereocenters and yield the heptacyclic communesin scaffold (PubMed:26963294). The O-methyltransferase cnsE then methylates the communesin scaffold to produce communesin K, the simplest characterized communesin that contains the heptacyclic core (PubMed:25571861). The dioxygenase cnsJ converts communesin K into communesin I (PubMed:25571861). Acylation to introduce the hexadienyl group at position N16 of communesin I by the acyltransferase cnsK leads to the production of communesin B. The hexadienyl group is produced by the highly reducing polyketide synthase cnsI, before being hydrolytically removed from cnsI by the serine hydrolase cnsH, converted into hexadienyl-CoA by the CoA ligase cnsG, and then transferred to communesin I by cnsK (PubMed:25571861). Surprisingly, cnsK may also be a promiscuous acyltransferase that can tolerate a range of acyl groups, including acetyl-, propionyl-, and butyryl-CoA, which lead to communesins A, G and H respectively (PubMed:25571861). The roles of the alpha-ketoglutarate-dependent dioxygenases cnsM and cnsP have still to be determined (PubMed:25571861).
  Evidence for the pathway: experimental (PMID:25571861)
Member: L-tryptophan decarboxylase cnsB, gene cnsB, UniProt A0A0A2IDH4, EC 4.1.1.105
  L-tryptophan + H(+) => tryptamine + CO2 [RHEA:30339] PMID:25571861
  Cofactors: pyridoxal 5'-phosphate
  Function: L-tryptophan decarboxylase; part of the gene cluster that mediates the biosynthesis of communesins, a prominent class of indole alkaloids with great potential as pharmaceuticals (PubMed:25571861). Communesins are biosynthesized by the coupling of tryptamine and aurantioclavine, two building blocks derived from L-tryptophan (PubMed:25571861). The L-tryptophan decarboxylase cnsB converts L-tryptophan to tryptamine, whereas the tryptophan dimethylallyltransferase cnsF converts L-tryptophan to 4-dimethylallyl tryptophan which is further transformed to aurantioclavine by the aurantioclavine synthase cnsA, probably aided by the catalase cnsD (PubMed:25571861). The cytochrome P450 monooxygenase cnsC catalyzes the heterodimeric coupling between the two different indole moieties, tryptamine and aurantioclavine, to construct vicinal quaternary stereocenters and yield the heptacyclic communesin scaffold (PubMed:26963294). The O-methyltransferase cnsE then methylates the communesin scaffold to produce communesin K, the simplest characterized communesin that contains the heptacyclic core (PubMed:25571861). The dioxygenase cnsJ converts communesin K into communesin I (PubMed:25571861). Acylation to introduce the hexadienyl group at position N16 of communesin I by the acyltransferase cnsK leads to the production of communesin B. The hexadienyl group is produced by the highly reducing polyketide synthase cnsI, before being hydrolytically removed from cnsI by the serine hydrolase cnsH, converted into hexadienyl-CoA by the CoA ligase cnsG, and then transferred to communesin I by cnsK (PubMed:25571861). Surprisingly, cnsK may also be a promiscuous acyltransferase that can tolerate a range of acyl groups, including acetyl-, propionyl-, and butyryl-CoA, which lead to communesins A, G and H respectively (PubMed:25571861). The roles of the alpha-ketoglutarate-dependent dioxygenases cnsM and cnsP have still to be determined (PubMed:25571861).
  Evidence for the pathway: experimental (PMID:25571861)
Member: Cytochrome P450 monooxygenase cnsC, gene cnsC, UniProt A0A0A2JY25, EC 1.-.-.-
  Cofactors: heme
  Function: Cytochrome P450 monooxygenase; part of the gene cluster that mediates the biosynthesis of communesins, a prominent class of indole alkaloids with great potential as pharmaceuticals (PubMed:25571861). Communesins are biosynthesized by the coupling of tryptamine and aurantioclavine, two building blocks derived from L-tryptophan (PubMed:25571861). The L-tryptophan decarboxylase cnsB converts L-tryptophan to tryptamine, whereas the tryptophan dimethylallyltransferase cnsF converts L-tryptophan to 4-dimethylallyl tryptophan which is further transformed to aurantioclavine by the aurantioclavine synthase cnsA, probably aided by the catalase cnsD (PubMed:25571861). The cytochrome P450 monooxygenase cnsC catalyzes the heterodimeric coupling between the two different indole moieties, tryptamine and aurantioclavine, to construct vicinal quaternary stereocenters and yield the heptacyclic communesin scaffold (PubMed:26963294). The O-methyltransferase cnsE then methylates the communesin scaffold to produce communesin K, the simplest characterized communesin that contains the heptacyclic core (PubMed:25571861). The dioxygenase cnsJ converts communesin K into communesin I (PubMed:25571861). Acylation to introduce the hexadienyl group at position N16 of communesin I by the acyltransferase cnsK leads to the production of communesin B. The hexadienyl group is produced by the highly reducing polyketide synthase cnsI, before being hydrolytically removed from cnsI by the serine hydrolase cnsH, converted into hexadienyl-CoA by the CoA ligase cnsG, and then transferred to communesin I by cnsK (PubMed:25571861). Surprisingly, cnsK may also be a promiscuous acyltransferase that can tolerate a range of acyl groups, including acetyl-, propionyl-, and butyryl-CoA, which lead to communesins A, G and H respectively (PubMed:25571861). The roles of the alpha-ketoglutarate-dependent dioxygenases cnsM and cnsP have still to be determined (PubMed:25571861).
  Evidence for the pathway: experimental (PMID:25571861)
Member: Catalase cnsD, gene cnsD, UniProt A0A0A2JW88, EC 1.11.-.-
  Cofactors: heme
  Function: Catalase; part of the gene cluster that mediates the biosynthesis of communesins, a prominent class of indole alkaloids with great potential as pharmaceuticals (PubMed:25571861). Communesins are biosynthesized by the coupling of tryptamine and aurantioclavine, two building blocks derived from L-tryptophan (PubMed:25571861). The L-tryptophan decarboxylase cnsB converts L-tryptophan to tryptamine, whereas the tryptophan dimethylallyltransferase cnsF converts L-tryptophan to 4-dimethylallyl tryptophan which is further transformed to aurantioclavine by the aurantioclavine synthase cnsA, probably aided by the catalase cnsD (PubMed:25571861). The cytochrome P450 monooxygenase cnsC catalyzes the heterodimeric coupling between the two different indole moieties, tryptamine and aurantioclavine, to construct vicinal quaternary stereocenters and yield the heptacyclic communesin scaffold (PubMed:26963294). The O-methyltransferase cnsE then methylates the communesin scaffold to produce communesin K, the simplest characterized communesin that contains the heptacyclic core (PubMed:25571861). The dioxygenase cnsJ converts communesin K into communesin I (PubMed:25571861). Acylation to introduce the hexadienyl group at position N16 of communesin I by the acyltransferase cnsK leads to the production of communesin B. The hexadienyl group is produced by the highly reducing polyketide synthase cnsI, before being hydrolytically removed from cnsI by the serine hydrolase cnsH, converted into hexadienyl-CoA by the CoA ligase cnsG, and then transferred to communesin I by cnsK (PubMed:25571861). Surprisingly, cnsK may also be a promiscuous acyltransferase that can tolerate a range of acyl groups, including acetyl-, propionyl-, and butyryl-CoA, which lead to communesins A, G and H respectively (PubMed:25571861). The roles of the alpha-ketoglutarate-dependent dioxygenases cnsM and cnsP have still to be determined (PubMed:25571861).
  Evidence for the pathway: curator inference (PMID:25571861)
Member: O-methyltransferase cnsE, gene cnsE, UniProt A0A0A2IBN3, EC 2.1.1.-
  Cofactors: S-adenosyl-L-methionine
  Function: O-methyltransferase; part of the gene cluster that mediates the biosynthesis of communesins, a prominent class of indole alkaloids with great potential as pharmaceuticals (PubMed:25571861). Communesins are biosynthesized by the coupling of tryptamine and aurantioclavine, two building blocks derived from L-tryptophan (PubMed:25571861). The L-tryptophan decarboxylase cnsB converts L-tryptophan to tryptamine, whereas the tryptophan dimethylallyltransferase cnsF converts L-tryptophan to 4-dimethylallyl tryptophan which is further transformed to aurantioclavine by the aurantioclavine synthase cnsA, probably aided by the catalase cnsD (PubMed:25571861). The cytochrome P450 monooxygenase cnsC catalyzes the heterodimeric coupling between the two different indole moieties, tryptamine and aurantioclavine, to construct vicinal quaternary stereocenters and yield the heptacyclic communesin scaffold (PubMed:26963294). The O-methyltransferase cnsE then methylates the communesin scaffold to produce communesin K, the simplest characterized communesin that contains the heptacyclic core (PubMed:25571861). The dioxygenase cnsJ converts communesin K into communesin I (PubMed:25571861). Acylation to introduce the hexadienyl group at position N16 of communesin I by the acyltransferase cnsK leads to the production of communesin B. The hexadienyl group is produced by the highly reducing polyketide synthase cnsI, before being hydrolytically removed from cnsI by the serine hydrolase cnsH, converted into hexadienyl-CoA by the CoA ligase cnsG, and then transferred to communesin I by cnsK (PubMed:25571861). Surprisingly, cnsK may also be a promiscuous acyltransferase that can tolerate a range of acyl groups, including acetyl-, propionyl-, and butyryl-CoA, which lead to communesins A, G and H respectively (PubMed:25571861). The roles of the alpha-ketoglutarate-dependent dioxygenases cnsM and cnsP have still to be determined (PubMed:25571861).
  Evidence for the pathway: curator inference (PMID:25571861)
Member: Tryptophan dimethylallyltransferase cnsF, gene cnsF, UniProt A0A0A2JWD0, EC 2.5.1.34
  dimethylallyl diphosphate + L-tryptophan = 4-(3-methylbut-2-enyl)-L-tryptophan + diphosphate [RHEA:14173] PMID:25571861
  Function: Tryptophan dimethylallyltransferase; part of the gene cluster that mediates the biosynthesis of communesins, a prominent class of indole alkaloids with great potential as pharmaceuticals (PubMed:25571861). Communesins are biosynthesized by the coupling of tryptamine and aurantioclavine, two building blocks derived from L-tryptophan (PubMed:25571861). The L-tryptophan decarboxylase cnsB converts L-tryptophan to tryptamine, whereas the tryptophan dimethylallyltransferase cnsF converts L-tryptophan to 4-dimethylallyl tryptophan which is further transformed to aurantioclavine by the aurantioclavine synthase cnsA, probably aided by the catalase cnsD (PubMed:25571861). The cytochrome P450 monooxygenase cnsC catalyzes the heterodimeric coupling between the two different indole moieties, tryptamine and aurantioclavine, to construct vicinal quaternary stereocenters and yield the heptacyclic communesin scaffold (PubMed:26963294). The O-methyltransferase cnsE then methylates the communesin scaffold to produce communesin K, the simplest characterized communesin that contains the heptacyclic core (PubMed:25571861). The dioxygenase cnsJ converts communesin K into communesin I (PubMed:25571861). Acylation to introduce the hexadienyl group at position N16 of communesin I by the acyltransferase cnsK leads to the production of communesin B. The hexadienyl group is produced by the highly reducing polyketide synthase cnsI, before being hydrolytically removed from cnsI by the serine hydrolase cnsH, converted into hexadienyl-CoA by the CoA ligase cnsG, and then transferred to communesin I by cnsK (PubMed:25571861). Surprisingly, cnsK may also be a promiscuous acyltransferase that can tolerate a range of acyl groups, including acetyl-, propionyl-, and butyryl-CoA, which lead to communesins A, G and H respectively (PubMed:25571861). The roles of the alpha-ketoglutarate-dependent dioxygenases cnsM and cnsP have still to be determined (PubMed:25571861).
  Evidence for the pathway: experimental (PMID:25571861)
Member: Acyl-CoA ligase cnsG, gene cnsG, UniProt A0A0A2J5U8, EC 6.2.1.-
  Function: Acyl-CoA ligase; part of the gene cluster that mediates the biosynthesis of communesins, a prominent class of indole alkaloids with great potential as pharmaceuticals (PubMed:25571861). Communesins are biosynthesized by the coupling of tryptamine and aurantioclavine, two building blocks derived from L-tryptophan (PubMed:25571861). The L-tryptophan decarboxylase cnsB converts L-tryptophan to tryptamine, whereas the tryptophan dimethylallyltransferase cnsF converts L-tryptophan to 4-dimethylallyl tryptophan which is further transformed to aurantioclavine by the aurantioclavine synthase cnsA, probably aided by the catalase cnsD (PubMed:25571861). The cytochrome P450 monooxygenase cnsC catalyzes the heterodimeric coupling between the two different indole moieties, tryptamine and aurantioclavine, to construct vicinal quaternary stereocenters and yield the heptacyclic communesin scaffold (PubMed:26963294). The O-methyltransferase cnsE then methylates the communesin scaffold to produce communesin K, the simplest characterized communesin that contains the heptacyclic core (PubMed:25571861). The dioxygenase cnsJ converts communesin K into communesin I (PubMed:25571861). Acylation to introduce the hexadienyl group at position N16 of communesin I by the acyltransferase cnsK leads to the production of communesin B. The hexadienyl group is produced by the highly reducing polyketide synthase cnsI, before being hydrolytically removed from cnsI by the serine hydrolase cnsH, converted into hexadienyl-CoA by the CoA ligase cnsG, and then transferred to communesin I by cnsK (PubMed:25571861). Surprisingly, cnsK may also be a promiscuous acyltransferase that can tolerate a range of acyl groups, including acetyl-, propionyl-, and butyryl-CoA, which lead to communesins A, G and H respectively (PubMed:25571861). The roles of the alpha-ketoglutarate-dependent dioxygenases cnsM and cnsP have still to be determined (PubMed:25571861).
  Evidence for the pathway: curator inference (PMID:25571861)
Member: Serine hydrolase cnsH, gene cnsH, UniProt A0A0A2JY30, EC 3.1.-.-
  Function: Serine hydrolase; part of the gene cluster that mediates the biosynthesis of communesins, a prominent class of indole alkaloids with great potential as pharmaceuticals (PubMed:25571861). Communesins are biosynthesized by the coupling of tryptamine and aurantioclavine, two building blocks derived from L-tryptophan (PubMed:25571861). The L-tryptophan decarboxylase cnsB converts L-tryptophan to tryptamine, whereas the tryptophan dimethylallyltransferase cnsF converts L-tryptophan to 4-dimethylallyl tryptophan which is further transformed to aurantioclavine by the aurantioclavine synthase cnsA, probably aided by the catalase cnsD (PubMed:25571861). The cytochrome P450 monooxygenase cnsC catalyzes the heterodimeric coupling between the two different indole moieties, tryptamine and aurantioclavine, to construct vicinal quaternary stereocenters and yield the heptacyclic communesin scaffold (PubMed:26963294). The O-methyltransferase cnsE then methylates the communesin scaffold to produce communesin K, the simplest characterized communesin that contains the heptacyclic core (PubMed:25571861). The dioxygenase cnsJ converts communesin K into communesin I (PubMed:25571861). Acylation to introduce the hexadienyl group at position N16 of communesin I by the acyltransferase cnsK leads to the production of communesin B. The hexadienyl group is produced by the highly reducing polyketide synthase cnsI, before being hydrolytically removed from cnsI by the serine hydrolase cnsH, converted into hexadienyl-CoA by the CoA ligase cnsG, and then transferred to communesin I by cnsK (PubMed:25571861). Surprisingly, cnsK may also be a promiscuous acyltransferase that can tolerate a range of acyl groups, including acetyl-, propionyl-, and butyryl-CoA, which lead to communesins A, G and H respectively (PubMed:25571861). The roles of the alpha-ketoglutarate-dependent dioxygenases cnsM and cnsP have still to be determined (PubMed:25571861).
  Evidence for the pathway: curator inference (PMID:25571861)
Member: Highly reducing polyketide synthase cnsI, gene cnsI, UniProt A0A0A2JW91, EC 2.3.1.-
  Function: Highly reducing polyketide synthase; part of the gene cluster that mediates the biosynthesis of communesins, a prominent class of indole alkaloids with great potential as pharmaceuticals (PubMed:25571861). Communesins are biosynthesized by the coupling of tryptamine and aurantioclavine, two building blocks derived from L-tryptophan (PubMed:25571861). The L-tryptophan decarboxylase cnsB converts L-tryptophan to tryptamine, whereas the tryptophan dimethylallyltransferase cnsF converts L-tryptophan to 4-dimethylallyl tryptophan which is further transformed to aurantioclavine by the aurantioclavine synthase cnsA, probably aided by the catalase cnsD (PubMed:25571861). The cytochrome P450 monooxygenase cnsC catalyzes the heterodimeric coupling between the two different indole moieties, tryptamine and aurantioclavine, to construct vicinal quaternary stereocenters and yield the heptacyclic communesin scaffold (PubMed:26963294). The O-methyltransferase cnsE then methylates the communesin scaffold to produce communesin K, the simplest characterized communesin that contains the heptacyclic core (PubMed:25571861). The dioxygenase cnsJ converts communesin K into communesin I (PubMed:25571861). Acylation to introduce the hexadienyl group at position N16 of communesin I by the acyltransferase cnsK leads to the production of communesin B. The hexadienyl group is produced by the highly reducing polyketide synthase cnsI, before being hydrolytically removed from cnsI by the serine hydrolase cnsH, converted into hexadienyl-CoA by the CoA ligase cnsG, and then transferred to communesin I by cnsK (PubMed:25571861). Surprisingly, cnsK may also be a promiscuous acyltransferase that can tolerate a range of acyl groups, including acetyl-, propionyl-, and butyryl-CoA, which lead to communesins A, G and H respectively (PubMed:25571861). The roles of the alpha-ketoglutarate-dependent dioxygenases cnsM and cnsP have still to be determined (PubMed:25571861).
  Evidence for the pathway: experimental (PMID:25571861)
Member: Dioxygenase cnsJ, gene cnsJ, UniProt A0A0A2JYK3, EC 1.14.11.-
  Cofactors: Fe cation
  Function: Dioxygenase; part of the gene cluster that mediates the biosynthesis of communesins, a prominent class of indole alkaloids with great potential as pharmaceuticals (PubMed:25571861). Communesins are biosynthesized by the coupling of tryptamine and aurantioclavine, two building blocks derived from L-tryptophan (PubMed:25571861). The L-tryptophan decarboxylase cnsB converts L-tryptophan to tryptamine, whereas the tryptophan dimethylallyltransferase cnsF converts L-tryptophan to 4-dimethylallyl tryptophan which is further transformed to aurantioclavine by the aurantioclavine synthase cnsA, probably aided by the catalase cnsD (PubMed:25571861). The cytochrome P450 monooxygenase cnsC catalyzes the heterodimeric coupling between the two different indole moieties, tryptamine and aurantioclavine, to construct vicinal quaternary stereocenters and yield the heptacyclic communesin scaffold (PubMed:26963294). The O-methyltransferase cnsE then methylates the communesin scaffold to produce communesin K, the simplest characterized communesin that contains the heptacyclic core (PubMed:25571861). The dioxygenase cnsJ converts communesin K into communesin I (PubMed:25571861). Acylation to introduce the hexadienyl group at position N16 of communesin I by the acyltransferase cnsK leads to the production of communesin B. The hexadienyl group is produced by the highly reducing polyketide synthase cnsI, before being hydrolytically removed from cnsI by the serine hydrolase cnsH, converted into hexadienyl-CoA by the CoA ligase cnsG, and then transferred to communesin I by cnsK (PubMed:25571861). Surprisingly, cnsK may also be a promiscuous acyltransferase that can tolerate a range of acyl groups, including acetyl-, propionyl-, and butyryl-CoA, which lead to communesins A, G and H respectively (PubMed:25571861). The roles of the alpha-ketoglutarate-dependent dioxygenases cnsM and cnsP have still to be determined (PubMed:25571861).
  Evidence for the pathway: experimental (PMID:25571861)
Member: Communesin N16 acyltransferase cnsK, gene cnsK, UniProt A0A0A2JWD5, EC 2.3.1.-
  Function: Communesin N16 acyltransferase; part of the gene cluster that mediates the biosynthesis of communesins, a prominent class of indole alkaloids with great potential as pharmaceuticals (PubMed:25571861). Communesins are biosynthesized by the coupling of tryptamine and aurantioclavine, two building blocks derived from L-tryptophan (PubMed:25571861). The L-tryptophan decarboxylase cnsB converts L-tryptophan to tryptamine, whereas the tryptophan dimethylallyltransferase cnsF converts L-tryptophan to 4-dimethylallyl tryptophan which is further transformed to aurantioclavine by the aurantioclavine synthase cnsA, probably aided by the catalase cnsD (PubMed:25571861). The cytochrome P450 monooxygenase cnsC catalyzes the heterodimeric coupling between the two different indole moieties, tryptamine and aurantioclavine, to construct vicinal quaternary stereocenters and yield the heptacyclic communesin scaffold (PubMed:26963294). The O-methyltransferase cnsE then methylates the communesin scaffold to produce communesin K, the simplest characterized communesin that contains the heptacyclic core (PubMed:25571861). The dioxygenase cnsJ converts communesin K into communesin I (PubMed:25571861). Acylation to introduce the hexadienyl group at position N16 of communesin I by the acyltransferase cnsK leads to the production of communesin B. The hexadienyl group is produced by the highly reducing polyketide synthase cnsI, before being hydrolytically removed from cnsI by the serine hydrolase cnsH, converted into hexadienyl-CoA by the CoA ligase cnsG, and then transferred to communesin I by cnsK (PubMed:25571861). Surprisingly, cnsK may also be a promiscuous acyltransferase that can tolerate a range of acyl groups, including acetyl-, propionyl-, and butyryl-CoA, which lead to communesins A, G and H respectively (PubMed:25571861). The roles of the alpha-ketoglutarate-dependent dioxygenases cnsM and cnsP have still to be determined (PubMed:25571861).
  Evidence for the pathway: experimental (PMID:25571861)
Member: Alpha-ketoglutarate-dependent dioxygenase cnsM, gene cnsM, UniProt A0A0A2J5V5, EC 1.14.11.-
  Cofactors: Fe(2+)
  Function: Alpha-ketoglutarate-dependent dioxygenase; part of the gene cluster that mediates the biosynthesis of communesins, a prominent class of indole alkaloids with great potential as pharmaceuticals (PubMed:25571861). Communesins are biosynthesized by the coupling of tryptamine and aurantioclavine, two building blocks derived from L-tryptophan (PubMed:25571861). The L-tryptophan decarboxylase cnsB converts L-tryptophan to tryptamine, whereas the tryptophan dimethylallyltransferase cnsF converts L-tryptophan to 4-dimethylallyl tryptophan which is further transformed to aurantioclavine by the aurantioclavine synthase cnsA, probably aided by the catalase cnsD (PubMed:25571861). The cytochrome P450 monooxygenase cnsC catalyzes the heterodimeric coupling between the two different indole moieties, tryptamine and aurantioclavine, to construct vicinal quaternary stereocenters and yield the heptacyclic communesin scaffold (PubMed:26963294). The O-methyltransferase cnsE then methylates the communesin scaffold to produce communesin K, the simplest characterized communesin that contains the heptacyclic core (PubMed:25571861). The dioxygenase cnsJ converts communesin K into communesin I (PubMed:25571861). Acylation to introduce the hexadienyl group at position N16 of communesin I by the acyltransferase cnsK leads to the production of communesin B. The hexadienyl group is produced by the highly reducing polyketide synthase cnsI, before being hydrolytically removed from cnsI by the serine hydrolase cnsH, converted into hexadienyl-CoA by the CoA ligase cnsG, and then transferred to communesin I by cnsK (PubMed:25571861). Surprisingly, cnsK may also be a promiscuous acyltransferase that can tolerate a range of acyl groups, including acetyl-, propionyl-, and butyryl-CoA, which lead to communesins A, G and H respectively (PubMed:25571861). The roles of the alpha-ketoglutarate-dependent dioxygenases cnsM and cnsP have still to be determined (PubMed:25571861).
  Evidence for the pathway: curator inference (PMID:25571861)
Member: Alpha-ketoglutarate-dependent dioxygenase cnsP, gene cnsP, UniProt A0A0A2IJP3, EC 1.14.11.-
  Cofactors: Fe(2+)
  Function: Alpha-ketoglutarate-dependent dioxygenase; part of the gene cluster that mediates the biosynthesis of communesins, a prominent class of indole alkaloids with great potential as pharmaceuticals (PubMed:25571861). Communesins are biosynthesized by the coupling of tryptamine and aurantioclavine, two building blocks derived from L-tryptophan (PubMed:25571861). The L-tryptophan decarboxylase cnsB converts L-tryptophan to tryptamine, whereas the tryptophan dimethylallyltransferase cnsF converts L-tryptophan to 4-dimethylallyl tryptophan which is further transformed to aurantioclavine by the aurantioclavine synthase cnsA, probably aided by the catalase cnsD (PubMed:25571861). The cytochrome P450 monooxygenase cnsC catalyzes the heterodimeric coupling between the two different indole moieties, tryptamine and aurantioclavine, to construct vicinal quaternary stereocenters and yield the heptacyclic communesin scaffold (PubMed:26963294). The O-methyltransferase cnsE then methylates the communesin scaffold to produce communesin K, the simplest characterized communesin that contains the heptacyclic core (PubMed:25571861). The dioxygenase cnsJ converts communesin K into communesin I (PubMed:25571861). Acylation to introduce the hexadienyl group at position N16 of communesin I by the acyltransferase cnsK leads to the production of communesin B. The hexadienyl group is produced by the highly reducing polyketide synthase cnsI, before being hydrolytically removed from cnsI by the serine hydrolase cnsH, converted into hexadienyl-CoA by the CoA ligase cnsG, and then transferred to communesin I by cnsK (PubMed:25571861). Surprisingly, cnsK may also be a promiscuous acyltransferase that can tolerate a range of acyl groups, including acetyl-, propionyl-, and butyryl-CoA, which lead to communesins A, G and H respectively (PubMed:25571861). The roles of the alpha-ketoglutarate-dependent dioxygenases cnsM and cnsP have still to be determined (PubMed:25571861).
  Evidence for the pathway: curator inference (PMID:25571861)
